Target: MIIP
Organism: Homo sapiens
Identifier: Q5JXC2
Protein name: Migration and invasion-inhibitory protein

Regulation collected from pathway and interaction resources:
- PRKCE (Protein kinase C epsilon type) activates MIIP [PhosphoSite, REACH, SIGNOR, Sparser; PMID 29038521]
- CEBPA (CCAAT/enhancer-binding protein alpha) regulates transcription of MIIP [HOCOMOCO, PAZAR, DoRothEA confidence C; PMID 20219941]
- E2F4 (Transcription factor E2F4) regulates transcription of MIIP [HTRIdb; PMID 17531812]
- Phosphorylation at Ser303 by PRKCE [PhosphoSite, REACH, SIGNOR, Sparser; PMID 29038521]
- Binding partners, no direction known: MLLT3 [HINT, HuRI, IntAct; PMID 33961781, 32296183]

Intercellular roles and location: intracellular